Pathway: L-lysine biosynthesis via DAP pathway
Organism: Campylobacter jejuni subsp. jejuni serotype O:6 (strain 81116 / NCTC 11828)

Class: Amino-acid biosynthesis

Sub-pathway: (S)-tetrahydrodipicolinate from L-aspartate
Step 3 of 4: 4-hydroxy-tetrahydrodipicolinate synthase, gene dapA (C8J_0757), UniProt A8FLL9, EC 4.3.3.7
  L-aspartate 4-semialdehyde + pyruvate = (2S,4S)-4-hydroxy-2,3,4,5-tetrahydrodipicolinate + H2O + H(+) [RHEA:34171]
  Location: Cytoplasm
  Evidence for the pathway: by sequence model
Step 4 of 4: 4-hydroxy-tetrahydrodipicolinate reductase, gene dapB (C8J_0186), UniProt A8FJZ8, EC 1.17.1.8
  (S)-2,3,4,5-tetrahydrodipicolinate + NAD(+) + H2O = (2S,4S)-4-hydroxy-2,3,4,5-tetrahydrodipicolinate + NADH + H(+) [RHEA:35323]
  (S)-2,3,4,5-tetrahydrodipicolinate + NADP(+) + H2O = (2S,4S)-4-hydroxy-2,3,4,5-tetrahydrodipicolinate + NADPH + H(+) [RHEA:35331]
  Location: Cytoplasm
  Function: Catalyzes the conversion of 4-hydroxy-tetrahydrodipicolinate (HTPA) to tetrahydrodipicolinate.
  Evidence for the pathway: by sequence model

Sub-pathway: LL-2,6-diaminopimelate from (S)-tetrahydrodipicolinate (succinylase route)
Step 3 of 3: Succinyl-diaminopimelate desuccinylase, gene dapE (C8J_0989), UniProt A8FMA1, EC 3.5.1.18
  N-succinyl-(2S,6S)-2,6-diaminopimelate + H2O = (2S,6S)-2,6-diaminopimelate + succinate [RHEA:22608]
  Cofactors: Zn(2+), Co(2+)
  Evidence for the pathway: by sequence model

Sub-pathway: DL-2,6-diaminopimelate from LL-2,6-diaminopimelate
Step 1 of 1: Diaminopimelate epimerase, gene dapF (C8J_1430), UniProt A8FNJ1, EC 5.1.1.7
  (2S,6S)-2,6-diaminopimelate = meso-2,6-diaminopimelate [RHEA:15393]
  Location: Cytoplasm
  Function: Catalyzes the stereoinversion of LL-2,6-diaminopimelate (L,L-DAP) to meso-diaminopimelate (meso-DAP), a precursor of L-lysine and an essential component of the bacterial peptidoglycan.
  Evidence for the pathway: by sequence model
